N,N'-bis(salicylideneamino)ethane-manganese(II)
Bos taurus, Comparative Toxicogenomics Database, MeSH C090577

Interactions in context:
- N,N'-bis(salicylideneamino)ethane-manganese(II) inhibits the reaction [[ALB protein binds to Oleic Acid] which results in increased chemical synthesis of Reactive Oxygen Species] (PMID 16837928)
- N,N'-bis(salicylideneamino)ethane-manganese(II) inhibits the reaction [[ALB protein binds to Oleic Acid] which results in increased expression of IL6 protein] (PMID 16837928)
